Hypothetical mechanism(s) regulating stomatal closure or opening
Foes or Friends: ABA and Ethylene Interaction under Abiotic Stress. Maren Müller. Plants (Basel). 2021 Mar;10(3):448. PMC7997433, F1

Hypothetical mechanism(s) regulating stomatal closure or opening. ABA and ethylene can individually regulate stomatal closure via H2O2 and ETR1. While high levels of ABA can inhibit ethylene and vice versa. However, the presence of both ABA and ethylene (ABA–ET) induces antioxidant activity, which in turn reduces H2O2 contents and thus diminishes stomatal closure (half-open stomata). Under ozone stress, ethylene binds to ERT1, which inhibits the ABA response pathway leading to open stomata (indicated by yellow arrows).
